FAM83E
Type: protein
Organism: Homo sapiens
Identifier: Q2M2I3
Protein name: Scaffolding CK1 anchoring protein E

Targets:
FAM83E up-regulates the quantity of CSNK1A1 by binding. PMID 29789297
FAM83E up-regulates the quantity of CSNK1A1L by binding. PMID 29789297
FAM83E up-regulates the quantity of CSNK1D by binding. PMID 29789297
FAM83E up-regulates the quantity of CSNK1E by binding. PMID 29789297